Possible Homo sapiens genes, matched automatically to the figure's text: CXCR6, TNF, CREM, IFNG, GZMB

Caption: LSEC mediates cAMP Signaling of T cell activity in the liver. The liver maintains immune quiescence through a local rheostat mechanism involving HBV-presenting hepatocytes, liver sinusoidal endothelial cells (LSECs), and CXCR6+ CD8+ T cells. Antigen recognition leads to LSEC-mediated activation of adenylyl cyclase in T cells, triggering the cAMP–PKA–CREM pathway. This signaling cascade represses effector gene expression (IFNG, GZMB, TNF) and reduces mitochondrial ROS production, collectively dampening T cell activity. This results in a tunable immunosuppressive environment that prevents excessive inflammation and preserves tissue integrity. Created in Biorender.com
Paper: Feedback Loops Shape Oxidative and Immune Interactions in Hepatic Ischemia–Reperfusion Injury. Kenneth J. Dery, et al. Antioxidants (Basel). 2025 Aug;14(8). PMC12382767, F5
Pathway figure: LSEC mediates cAMP Signaling of T cell activity in the liver
